iECSP_1301: Glutamate Metabolism
Organism: Escherichia coli O157:H7 str. TW14359
5 reactions and 8 genes.

1. Glutaminase (GLUNpp), EC 6.3.5.2, 4.3.3.6, 6.3.5.5, 1.4.7.1, 6.3.5.4, 3.5.1.2, 6.3.4.2, 1.4.1.13, 3.5.1.38
   L-Glutamine + H2O => L-Glutamate + Ammonium  (periplasm)
   Genes: ansB

2. Glutamine synthetase (GLNS), EC 6.3.1.2
   ATP + L-Glutamate + Ammonium => ADP + L-Glutamine + H+ + Phosphate  (cytosol)
   Genes: glnA or puuA

3. Glutaminase (GLUN), EC 6.3.5.2, 4.3.3.6, 6.3.5.5, 1.4.7.1, 6.3.5.4, 3.5.1.2, 6.3.4.2, 1.4.1.13, 3.5.1.38
   L-Glutamine + H2O => L-Glutamate + Ammonium  (cytosol)
   Genes: pabB or ybaS or yneH

4. Glutamate Decarboxylase (GLUDC), EC 4.1.1.15
   L-Glutamate + H+ => 4-Aminobutanoate + CO2  (cytosol)
   Genes: gadB

5. Glutamate dehydrogenase (NADP) (GLUDy), EC 1.4.1.13, 1.4.1.3, 1.4.1.4
   L-Glutamate + H2O + NADP+ <=> 2-Oxoglutarate + H+ + NADPH + Ammonium  (cytosol)
   Genes: gdhA

Genes: glnA, puuA, gadB, gdhA, pabB, ybaS, yneH, ansB